Automatic matches of the figure's words to Homo sapiens gene names (unchecked): MIR210, HIF1A, EPAS1, PROM1, CD44, SNAI1, CDH1, ITK, SLC22A3

Caption: Role of miR-210 in hypoxia-induced PDAC progression. This figure illustrates the functional role of miR-210 in promoting PDAC progression under hypoxic conditions. miR-210 influences the expression of key EMT and CSCs markers involved in hypoxia signaling pathways linked to tumor progression. Created in BioRender. Mortoglou, M. (2024) https://BioRender.com/ b53u347
Paper: miR-210 Mediated
Hypoxic Responses in Pancreatic Ductal
Adenocarcinoma. Maria Mortoglou, et al. ACS Omega. 2024 Dec 03;9(48). PMC11618397, F8
Pathway figure: MiR-210 in hypoxia-induced PDAC progression
